Quantum dots in cytotoxicity
Dysfunction of various organelles provokes multiple cell death after quantum dot exposure. Yan Wang, et al. Int J Nanomedicine. 2018;13:2729-2742. PMC5944465, Figure 3

The signaling pathways and the possible mechanisms of QDs in cytotoxicity.Note: Incubation with QDs could induce cellular processes, which could be triggered by several signal transductions, incorporating detoxification of Nrf2-ARE pathway, inflammatory reaction of TLRs/NF-κB and NLRs pathways.Abbreviations: ARE, antioxidant response element; APAF1, apoptotic protease activating factor-1; CARD, caspase activation and recruitment domain; ER, endoplasmic reticulum; GSDMD, gasdermin D; IL, interleukin; IKK, IκB kinase; IκB, inhibitor of κB; NF-κB, nuclear factor kappa-light-chain-enhancer of activated B cells; NLRs, nucleotide oligomerization domain-like receptors; mtROS, mitochondrial ROS; Nrf2, nuclear factor (erythroid-derived 2)-like 2; QDs, quantum dots; ROS, reactive oxygen species; TLRs, Toll-like receptors.

Text mining of the figure suggests these Homo sapiens genes: MYD88, TRAF6, NLRP3, APAF1, NEB
